Rhod (MGI:MGI:108446)
Organism: Mus musculus
Type: Gene Ontology causal activity model

Annotated activities:
- Rhod has GTP binding; occurs in metanephros [direct assay: PMID 19543268]
- Rhod acts causally upstream of or within protein targeting [mutant phenotype: PMID 17623777]